Text mining of the figure suggests these Homo sapiens genes: SNHG17, RING1, RAD51, NONO

Caption: LncRNA SNHG17 participated in deregulation of NONO and miRNA-3909/RING1/Rad51 pathway during H. pylori infection and promoted the cells more prone to genetic rearrangements, therefore enhancing tumorigenesis in GC . Reprinted with permission .
Paper: The Multifaceted Role of Long Non-Coding RNA in Gastric Cancer: Current Status and Future Perspectives. Yifan Li, et al. Int J Biol Sci. 2021;17(11):2737-2755. PMC8326121, F1
Pathway figure: Multifaceted Role of Long Non-Coding RNA in Gastric Cancer: Current Status and Future Perspectives
